Curated chemical-gene interactions, Comparative Toxicogenomics Database
Organism: Mustela putorius furo

Interactions in context:
- UGT1A6 protein results in increased glucuronidation of the compound (PMID 11903872)

Compound: Acetaminophen (MeSH D000082)
